nitrate reductase (NAD(P)H)
KEGG ortholog K10534
Symbol: NR
EC: 1.7.1.1, 1.7.1.2, 1.7.1.3

## Reactions catalysed
Nitrite + NAD+ + H2O <=> Nitrate + NADH + H+ (R00794)
Nitrite + NADP+ + H2O <=> Nitrate + NADPH + H+ (R00796)

## Pathways
Nitrogen metabolism (map00910)
Metabolic pathways (map01100)
Microbial metabolism in diverse environments (map01120)
Nitrogen cycle (map01310)

## Modules
Assimilatory nitrate reduction, nitrate => ammonia (M00531)

## Functional classification
Enzymes > 1. Oxidoreductases > 1.7  Acting on other nitrogenous compounds as donors > 1.7.1  With NAD+ or NADP+ as acceptor > 1.7.1.1  nitrate reductase (NADH)
Enzymes > 1. Oxidoreductases > 1.7  Acting on other nitrogenous compounds as donors > 1.7.1  With NAD+ or NADP+ as acceptor > 1.7.1.2  nitrate reductase [NAD(P)H]
Enzymes > 1. Oxidoreductases > 1.7  Acting on other nitrogenous compounds as donors > 1.7.1  With NAD+ or NADP+ as acceptor > 1.7.1.3  nitrate reductase (NADPH)

## Genes in model organisms
Arabidopsis thaliana (thale cress): NIA2, NIA1
Oryza sativa japonica (Japanese rice): 4330867, NIA1, 4345798

## Cross-references
GO: 0009703 0050463 0050464

## References
Okamoto PM and Marzluf GA. Nitrate reductase of Neurospora crassa: the functional role of individual amino acids in the heme domain as examined by site-directed mutagenesis. Mol Gen Genet 240:221-30 (1993) PMID:8355655
Crawford NM et al. Sequence and nitrate regulation of the Arabidopsis thaliana mRNA encoding nitrate reductase, a metalloflavoprotein with three functional domains. Proc Natl Acad Sci U S A 85:5006-10 (1988) PMID:3393528
